Relations of Homo sapiens NAA38 in Comparative Toxicogenomics Database, through Pathway Commons

NAA38 is affected by 17beta-estradiol [PMID 23019147]; Copper [PMID 20971185]; acetylsalicylic acid [PMID 15456535]; acrolein [PMID 32699268]; alpha-pinene [PMID 32699268]; benzo[a]pyrene [PMID 27901495]; benzo[a]pyrene diol epoxide I [PMID 20382639]; cadmium atom [PMID 24284285]; copper(II) sulfate [PMID 19549813]; cyclosporin A [PMID 20106945, 25562108]; dicrotophos [PMID 28302478]; doxorubicin [PMID 29803840]; ethyl methanesulfonate [PMID 23649840]; formaldehyde [PMID 23649840]; hydralazine [PMID 17183730]; hydrogen peroxide [PMID 20044591]; methyl methanesulfonate [PMID 23649840]; ozone [PMID 32699268]; quercitrin [PMID 25193878]; sodium arsenite [PMID 34032870]; valproic acid [PMID 17183730, 17963808, 23179753, 24383497, 25979313, 28001369 and 1 more]; volatile organic compound [PMID 32699268].